Adat1 (MGI:MGI:1353631)
Organism: Mus musculus
Type: Gene Ontology causal activity model

Annotated activities:
- Adat1 has tRNA-specific adenosine deaminase activity [PMID 10675613]
Other statements:
- Adat1 has no recorded location [GO_REF:0000015]